# SGPL1, sphingosine-1-phosphate lyase 1 (Macaca mulatta)

Lipid-related gene in the LIPID MAPS Proteome Database (LMP014822). Gene ID 716245.

Alternate names: sphingosine-1-phosphate lyase 1;
Map Location: chromosome:9